Pathway figure: Five-tier model summarizing the adaptive response of D
Paper: Transcriptomic profiling of Debaryomyces hansenii reveals detoxification and stress responses to benzo(a)pyrene exposure. Francisco Padilla-Garfias, et al. Appl Environ Microbiol. 2025 Oct;91(10). PMC12542653, F8

Caption: Five-tier model summarizing the adaptive response of D. hansenii to BaP exposure. After internalization (1), BaP is activated via cytochrome P450 (CYP) monooxygenases, NADPH-cytochrome P450 reductases (CPR), and epoxide hydrolases (EHs); (2) antioxidant defense through glutathione-related enzymes (glutathione S-transferases [GSTs], glutathione reductase [GR], glutathione peroxidase [GP], and glutathione synthetase [GS]) and ROS-scavenging enzymes (superoxide dismutase [SOD] and catalase [CAT]); (3) metabolite conjugation and export by ATP-binding cassette (ABC) and major facilitator superfamily (MFS) or vacuolar internalization; (4) catabolism (supported by the overexpression of short-chain dehydrogenase/reductases [SDR], alcohol dehydrogenases [ADH], aldehyde dehydrogenases [ALDH], and other enzymes) and metabolic reprogramming involving the pentose phosphate pathway, glyoxylate cycle, β-oxidation, and the tricarboxylic acid cycle to maintain redox balance; and (5) membrane remodeling. Under cometabolic conditions (presence of both glucose and BaP), glucose functions as the primary energy source. This figure was constructed using data from KEGG pathways that are significantly overrepresented in the presence of BaP (see Fig. S3 and S4; Table S2). Dotted lines indicate pathways that were not verified by RT-qPCR
